Reaction: 3 hydroxy cis myristol 7 en + CoA = (R)-3-hydroxy-cis-myristol-7-eoyl-CoA + H2O
Not balanced or not checked.
Compounds:
- 3 hydroxy cis myristol 7 en (MNXM1092437; biggM:R_3hcmrs7e)
- CoA (MNXM727276; chebi:57287), C21H32N7O16P3S, charge -4, SMILES CC(C)(COP(=O)([O-])OP(=O)([O-])OC[C@H]1O[C@@H](N2C=NC3=C2N=CN=C3N)[C@H](O)[C@@H]1OP(=O)([O-])[O-])[C@@H](O)C(=O)NCCC(=O)NCCS
- (R)-3-hydroxy-cis-myristol-7-eoyl-CoA (MNXM6018; biggM:R_3hcmrs7ecoa)
- H2O (WATER; mnx:WATER), H2O, charge 0, SMILES [H]O[H]

The same reaction in each source database:
- BiGG: Coenzyme A + H+ + 3 hydroxy cis myristol 7 en = H2O H2O + (R)-3-hydroxy-cis-myristol-7-eoyl-CoA

Names: R hydroxy acyl CoA thioesterase C141

Source identifiers: BiGG RHACOAE141
MetaNetX MNXR162548
